Induced defense response in red mango fruit against Colletotrichum gloeosporioides
Induced defense response in red mango fruit against Colletotrichum gloeosporioides. Pradeep Kumar Sudheeran, et al. Hortic Res. 2021;8:17. PMC7797005, F6

Presented are the phenylpropanoid-biosynthesis pathway and the heat map. Genes circled in red are significantly upregulated on the red side (RS) of the RF in response to C. gloeosporioides. Z-scores represent rescaled and normalized log2 fold-change values. Enzymes in each step: PAL, phenylalanine ammonia-lyase; TCMO, Trans-cinnamate 4-monooxygenase; CAD, cinnamyl alcohol dehydrogenase; PER, Peroxidase; COMT, caffeic acid O-methyltransferase; CHS, chalcone synthase; F3H, flavanone 3-hydroxylase; F3′H, flavanone 3′-hydroxylase; DRF, dihydroflavonol 4-reductase. GS, green side; GF, green fruit
